Organism: Cowpox virus (strain Brighton Red) (CPV)

Member: Thymidylate kinase, gene TMK (CPXV186), UniProt Q8QMQ7, EC 2.7.4.9
  dTMP + ATP = dTDP + ADP [RHEA:13517]

Pathway: dTTP biosynthesis (pyrimidine metabolism) in Cowpox virus (strain Brighton Red) (CPV).
